Muc5b, Muc5a mouse PMID:31030254
GO-CAM causal activity model. Organism: Mus musculus.
Gene products: Muc5ac, Muc5b

Activities:
1. activity of Muc5ac [PMID 31030254]
   occurs in: nasal cavity respiratory epithelium [PMID 31030254]; goblet cell [PMID 31030254]; cell surface [PMID 31030254]
2. activity of Muc5b [PMID 31030254]
   occurs in: nasal cavity respiratory epithelium [PMID 31030254]; goblet cell [PMID 31030254]
3. activity of Muc5b [PMID 31030254]
   occurs in: olfactory epithelium [PMID 31030254]
4. activity of Muc5b [PMID 31030254]
   is causally upstream of or within glomerular parietal epithelial cell development [PMID 31030254]